Text mining of the figure suggests these Homo sapiens genes: CYP1A1, CYP1B1, COMT, H1-2

Caption: Genotypic-phenotypic model of estrogen metabolism and exposure (yellow box represents genotype component with phenotypic factors outside). In the center is the estrogen metabolism pathway used to generate the in silico genotype model. The pathway is initiated by CYP1A1 and CYP1B1, which catalyze the oxidation of E2 to catechol estrogens 2-OHE2 and 4-OHE2. The catechol estrogens are either methylated by COMT to methoxyestrogens (e.g., 4-MeOE2 as main fraction) or further oxidized by the CYPs to quinones, e.g., E2-3,4-Q, the main quinone that forms depurinating estrogen DNA adducts. Each of the three genes CYP1A1, CYP1B1, and COMT is genotyped for all subjects and the SNP genotype data used to derive the haplotype configuration for each subject. The model then uses the kinetic constants in a system of nonlinear differential equations to calculate the production of the main carcinogenic estrogen metabolite, 4-OHE2, for each haplotype configuration as well as the weighted average of all 4-OH-E2 production values, using the probabilities of haplotype configurations as weights. The genotype model is influenced by traditional risk factors, which are thought to affect hormone concentration (OC, HRT, BMI) and exposure time (age, ages at menarche and menopause, parity), as well as by family history of breast cancer and proliferative disease. The weight of each phenotypic factor on hormone concentration is determined by maximum likelihood estimation. Thus, the combined genotypic-phenotypic model allows the calculation of 4-OHE2 produced by each woman, expressed as 4-OHE2area under the curve metric (4-OHE2-AUC), for a personalized risk estimate of developing breast cancer.
Paper: Estrogen Metabolism and Exposure in a Genotypic-Phenotypic Model for Breast Cancer Risk Prediction. Philip S. Crooke, et al. Cancer Epidemiol Biomarkers Prev. ;20(7):1502-1515. PMC3472969, F1
Pathway figure: Genotypic-phenotypic model of estrogen metabolism and exposure (yellow box represents genotype component with phenotypic factors outside)
